# Epidermis of the skin
Organism: Homo sapiens
Source: UniProt tissue, tissue

Members (3):
HYAL3, PKP3, TMEM79